Neurl1a (MGI:MGI:1334263)
Organism: Mus musculus
Type: Gene Ontology causal activity model

Annotated activities:
- Neurl1a acts causally upstream of or within obsolete positive regulation of epidermal growth factor-activated receptor activity [PMID 11481456]
- Neurl1a acts causally upstream of or within flagellated sperm motility [PMID 11585928]
- Neurl1a acts causally upstream of or within lactation [PMID 11585928]
- Neurl1a acts causally upstream of or within sperm axoneme assembly [PMID 11585928]
- Neurl1a has protein binding; input Rbx1 [PMID 14960280]
- Neurl1a has ubiquitin protein ligase activity; input Cpeb3 [PMID 22153079]
Other statements:
- Neurl1a (located in cytoplasm) [PMID 11585928]
- Neurl1a (located in not nucleus) [PMID 11585928]
- Neurl1a (located in plasma membrane) [PMID 11997106]